Smoothened (SMO) activation by cholesterol triggers a signaling that promotes (1) GLI2 transcription activator activity via phosphorylation of GLI2 by ULK3 and (2) inhibits the smoothened signaling inhibitor GPR161 (Human).
Organism: Homo sapiens
Type: Gene Ontology causal activity model
Gene products: ADCY3, CDK1, GLI2, GNAI1, GNAS, GPR161, PRKACA, SMO, SUFU, ULK3

Activities:
1. G protein-coupled receptor activity, enabled by SMO [direct assay: PMID 31168089]
   input: GNAI1 [PMID 31168089]
   occurs in: non-motile cilium membrane [PMID 22072986]
   part of: smoothened signaling pathway [PMID 31168089]
   small-molecule activator (+): cholesterol
   directly positively regulates (+) step 6 (GNAI1 G protein activity) [direct assay: PMID 31168089]; step 2 (ULK3 protein serine/threonine kinase activity) [direct assay: PMID 31168089]
   indirectly negatively regulates (-) step 8 (GPR161 G protein-coupled receptor activity) [direct assay: PMID 31168089]

2. protein serine/threonine kinase activity, enabled by ULK3 [direct assay: PMID 31279575]
   input: GLI2 [PMID 31279575]
   part of: positive regulation of smoothened signaling pathway [PMID 31279575]
   provides input for step 3 (CDK1 protein serine/threonine kinase activity) [direct assay: PMID 31279575]

3. protein serine/threonine kinase activity, enabled by CDK1 [direct assay: PMID 31279575]
   input: GLI2 [PMID 31279575]
   part of: positive regulation of smoothened signaling pathway [PMID 31279575]
   directly negatively regulates (-) step 4 (SUFU protein sequestering activity) [direct assay: PMID 31279575]

4. protein sequestering activity, enabled by SUFU [direct assay: PMID 38968120]
   input: GLI2 [PMID 38968120]
   occurs in: cytoplasm [PMID 10559945]
   part of: negative regulation of smoothened signaling pathway [PMID 38968120]
   directly negatively regulates (-) step 5 (GLI2 DNA-binding transcription activator activity, RNA polymerase II-specific) [direct assay: PMID 38968120]

5. DNA-binding transcription activator activity, RNA polymerase II-specific, enabled by GLI2 [direct assay: PMID 15994174]
   occurs in: nucleus [PMID 38968120]
   part of: smoothened signaling pathway [PMID 38968120]

6. G protein activity, enabled by GNAI1 [direct assay: PMID 33762731]
   occurs in: cytoplasmic side of plasma membrane [PMID 12135370]
   part of: adenylate cyclase-inhibiting G protein-coupled receptor signaling pathway [PMID 34239069]
   directly negatively regulates (-) step 7 (ADCY3 adenylate cyclase activity) [direct assay: PMID 33762731]

7. adenylate cyclase activity, enabled by ADCY3 [sequence similarity: GO_REF:0000024]
   occurs in: non-motile cilium membrane [PMID 29311635]
   output: 3',5'-cyclic AMP [GO_REF:0000024]
   part of: adenylate cyclase-activating G protein-coupled receptor signaling pathway [GO_REF:0000024]

8. G protein-coupled receptor activity, enabled by GPR161 [direct assay: PMID 38326651]
   input: GNAS [PMID 38326651]
   occurs in: non-motile cilium membrane [PMID 40384633]
   part of: adenylate cyclase-activating G protein-coupled receptor signaling pathway (part of negative regulation of smoothened signaling pathway) [PMID 38326651]

9. protein sequestering activity, enabled by SMO [direct assay: PMID 39138140]
   input: PRKACA [PMID 39138140]
   occurs in: non-motile cilium membrane [PMID 22072986]
   part of: smoothened signaling pathway [PMID 39138140]
   directly negatively regulates (-) step 10 (PRKACA cAMP-dependent protein kinase activity) [direct assay: PMID 39138140]

10. cAMP-dependent protein kinase activity, enabled by PRKACA [direct assay: PMID 16705181]
   part of: negative regulation of smoothened signaling pathway [PMID 16705181]
   small-molecule activator (+): 3',5'-cyclic AMP